Variant: ICAM1 mutation
KEGG variant 3383v1, Homo sapiens
Type: Loss of function
Gene: ICAM1  intercellular adhesion molecule 1 precursor

Variations:
* mutations; OmimVar: 147840

Networks:
* IgSF CAM signaling (nt06546)
* Integrin signaling (nt06548)

Diseases:
* Malaria (H00361)

References:
* Fernandez-Reyes D et al. A high frequency African coding polymorphism in the N-terminal domain of ICAM-1 predisposing to cerebral malaria in Kenya. Hum Mol Genet 6:1357-60 (1997) PMID:9259284
